N-Acylglycine (cpd12008) in ModelSEED biochemistry

formula C3H3NO3R, charge -1, mass 102.0; SMILES *C(=O)NCC(=O)[O-]

Synonyms: N-(fatty acyl)-glycinate; N-fatty-acyl-Gly(1-); an N-(fatty acyl)-glycine

KEGG C02055; ChEBI 149742

Formed in:
- Glycine + Acyl-CoA <=> CoA + H+ + N-Acylglycine (rxn05835, EC 2.3.1.13)
- Glycine + C26-CoA <=> CoA + H+ + N-Acylglycine (rxn55639)
Consumed in:
- H2O + H+ + N-Acylglycine <=> Glycine + Carboxylic acid (rxn52838)